Automatic matches of the figure's words to Homo sapiens gene names (unchecked): CDK1, CDK6, TRA, CDC25A, CDK4, CDC25C, CDK2

Caption: TR-binding and regulation of genes in the cell cycle pathway in hind limb based on ChIP-seq and RNA-seq data. The pathway for the generic schema of the cell cycle was visualized with regard to genes regulated by T3, based on RNA-seq, or bound by TR based on ChIP-seq. The arrows show functional interaction: green for activation. The red histograms labeled ① and ② show the genes upregulated by T3 in the hind limb of wild-type and TRα (-/-) tadpoles, respectively. The blue histogram labeled ① show the genes that were downregulated by T3 in wild type tadpoles. Green circles indicate genes bound by TR uniquely in wild type hind limb without or with T3 treatment. Red circles indicate genes bound by TR uniquely in TRα (-/-) hind limb without or with T3 treatment. The black circle indicates genes bound by TR in both wild type and TRα (-/-) hind limb. Note that most of the genes in the cell cycle pathway that were upregulated by T3 and bound by TR in wild type hind limb were not regulated by T3 in TRα (-/-) hind limb, suggesting that TRα plays an important role in mediating T3 regulation of this pathway during hind limb metamorphosis.
Paper: Thyroid Hormone Receptor α Controls the Hind Limb Metamorphosis by Regulating Cell Proliferation and Wnt Signaling Pathways in Xenopus tropicalis. Yuta Tanizaki, et al. Int J Mol Sci. 2022 Feb;23(3):1223. PMC8835992, F7
Pathway figure: Thyroid Hormone Receptor A Controls the Hind Limb Metamorphosis by Regulating Cell Proliferation and Wnt Signaling Pathways in Xenopus tropicalis
